Organism: Brucella ovis (strain ATCC 25840 / 63/290 / NCTC 10512)

Sub-pathway: malonyl-CoA from acetyl-CoA
Step 1 of 1: Acetyl-coenzyme A carboxylase carboxyl transferase subunit alpha, gene accA (BOV_1954), UniProt A5VSZ7, EC 2.1.3.15
  N(6)-carboxybiotinyl-L-lysyl-[protein] + acetyl-CoA = N(6)-biotinyl-L-lysyl-[protein] + malonyl-CoA [RHEA:54728]
  Location: Cytoplasm
  Function: Component of the acetyl coenzyme A carboxylase (ACC) complex. First, biotin carboxylase catalyzes the carboxylation of biotin on its carrier protein (BCCP) and then the CO(2) group is transferred by the carboxyltransferase to acetyl-CoA to form malonyl-CoA.
  Evidence for the pathway: by sequence model
Step 1 of 1: Acetyl-coenzyme A carboxylase carboxyl transferase subunit beta, gene accD (BOV_2023), UniProt A5VT60, EC 2.1.3.15
  N(6)-carboxybiotinyl-L-lysyl-[protein] + acetyl-CoA = N(6)-biotinyl-L-lysyl-[protein] + malonyl-CoA [RHEA:54728]
  Location: Cytoplasm
  Evidence for the pathway: by sequence model

Pathway: malonyl-CoA biosynthesis (lipid metabolism) in Brucella ovis (strain ATCC 25840 / 63/290 / NCTC 10512).
